Caption: Schematic representation of Met metabolism in plants. The pathways mentioned in this study are highlighted. Solid arrows represent one metabolic step, whereas dashed arrows represent several metabolic steps. The enzyme names are underlined. The canonical Asp family pathway is shown with gray background. The SMM cycle is shown with striped background. HomoCys, Homocysteine; 2KB, 2-ketobutyric acid; 5MeTHF, 5-methyltetrahydrofolate; MS, Met synthase; O-PhosphohomoSer, O-phosphohomoserine; SAM, S-adenosyl-Met.
Paper: Suppressed Methionine γ-Lyase Expression Causes Hyperaccumulation of S-Methylmethionine in Soybean Seeds. Takuya Teshima, et al. Plant Physiol. 2020 Jul;183(3):943-956. PMC7333717, F1
Pathway figure: Met metabolism in plants
